1-(10Z-heptadecenoyl)-sn-glycero-3-phosphoethanolamine (cpd38954) in ModelSEED biochemistry

formula C22H44NO7P, charge 0; SMILES CCCCCC/C=C\CCCCCCCCC(=O)OC[C@@H](O)COP(=O)([O-])OCC[NH3+]; InChIKey RVPLNCFWJATBMI-GIWCCYDRSA-N

ChEBI 149768

Consumed in:
- Arachidonyl-CoA + 1-(10Z-heptadecenoyl)-sn-glycero-3-phosphoethanolamine <=> CoA + 1-(10Z-heptadecenoyl)-2-(5Z,8Z,11Z,14Z-eicosatetraenoyl)-sn-glycero-3-phosphoethanolamine (rxn55629)
- Linoleoyl-CoA + 1-(10Z-heptadecenoyl)-sn-glycero-3-phosphoethanolamine <=> CoA + 1-(10Z-heptadecenoyl)-2-(9Z,12Z-octadecadienoyl)-sn-glycero-3-phosphoethanolamine (rxn55635)
- Palmitoyl-CoA + 1-(10Z-heptadecenoyl)-sn-glycero-3-phosphoethanolamine <=> CoA + 1-(10Z-heptadecenoyl)-2-hexadecanoyl-sn-glycero-3-phosphoethanolamine (rxn55795)
- Oleoyl-CoA + 1-(10Z-heptadecenoyl)-sn-glycero-3-phosphoethanolamine <=> CoA + 1-(10Z-heptadecenoyl)-2-(9Z-octadecenoyl)-sn-glycero-3-phosphoethanolamine (rxn55797)